Reaction catalysed:
- (2E,6E)-farnesyl diphosphate + H2O = avermitilol + diphosphate
Rhea reactions: (2E,6E)-farnesyl diphosphate + H2O = avermitilol + diphosphate (RHEA:32023)
Cofactors recorded on its proteins: Mg(2+) (1)

Swiss-Prot proteins (1 in 1 organisms):
- Streptomyces avermitilis (strain ATCC 31267 / DSM 46492 / JCM 5070 / NBRC 14893 / NCIMB 12804 / NRRL 8165 / MA-4680): tpc1 (Q82RR7)

This is EC 4.2.3.96, avermitilol synthase.
Class: Lyases (EC 4.-.-.-) > Carbon-oxygen lyases (EC 4.2.-.-) > Acting on phosphates (EC 4.2.3.-)
Comments:
- The recombinent enzyme gives avermitilol (85%) plus traces of germacrene A, germacrene B and viridiflorol.
- The (1S)-hydrogen of farnesyl diphosphate is retained.
